Relations of Homo sapiens RRAGD in Comparative Toxicogenomics Database, through Pathway Commons
Pathway Commons computed the links between genes from records about chemicals. Many just mean that two genes share a chemical or a treatment in the cited papers.

RRAGD has its expression controlled by NOG [PMID 27188386]; PIK3CA [PMID 20453058].
RRAGD is affected by 5-aza-2'-deoxycytidine [PMID 23300844]; Arsenic Trioxide [PMID 20458559]; BKM120 [PMID 36139627]; CGP 52608 [PMID 28238834]; Copper [PMID 20971185, 24690739]; FR900359 [PMID 37730182]; Lactic Acid [PMID 30851411]; Resveratrol [PMID 23557933]; acrolein [PMID 32699268]; aldehyde [PMID 25014914]; alpha-pinene [PMID 32699268]; atrazine [PMID 22378314]; avobenzone [PMID 31016361]; benzo[a]pyrene [PMID 27901495]; benzoates [PMID 29472718]; bisphenol A [PMID 25181051, 27685785, 32156529, 34947998]; butan-1-ol [PMID 29432896]; butanal [PMID 26079696]; capsaicin [PMID 36044967]; cisplatin [PMID 23300844]; copper(II) sulfate [PMID 19549813]; crocidolite asbestos [PMID 18687144]; cyclosporin A [PMID 20106945, 25562108]; dioxygen [PMID 24403227]; disulfiram [PMID 24690739].
RRAGD is affected by dorsomorphin [PMID 27188386]; doxorubicin [PMID 29803840]; entinostat [PMID 27188386]; ethanol [PMID 29432896]; gemcitabine [PMID 17039268]; isobutanol [PMID 29432896]; nickel atom [PMID 25583101]; ozone [PMID 32699268]; panobinostat [PMID 26272509, 27188386]; pentanal [PMID 26079696]; phenobarbital [PMID 19159669]; phenylmercury acetate [PMID 26272509, 27188386]; potassium dichromate [PMID 23718831]; propanal [PMID 26079696]; silicon dioxide [PMID 25895662]; sotorasib [PMID 36139627]; sunitinib [PMID 31533062]; temozolomide [PMID 31758290]; tert-butyl hydroperoxide [PMID 15336504]; trametinib [PMID 36139627]; trichostatin A [PMID 24935251, 26272509, 27188386]; triclosan [PMID 30510588]; urethane [PMID 28818685]; valproic acid [PMID 19101580, 23179753, 24935251, 25192806, 25979313, 26272509 and 3 more]; volatile organic compound [PMID 32699268].
RRAGD is in a complex with RORA.